LYAR: innate immunity interactions
Curated in InnateDB. Organism: Homo sapiens.

- Complex of 13 interactors (physical association). anti tag coimmunoprecipitation, epithelial cell, embryonic kidney cell line, PMID 21903422
- Complex of 37 interactors (physical association). anti tag coimmunoprecipitation, epithelial cell, embryonic kidney cell line, PMID 21903422
- LYAR interacts with TLR9 (physical association). unspecified method, PMID 17353931
- RNF2 interacts with LYAR (physical association). anti bait coimmunoprecipitation, epithelial cell, prostate gland, PMID 24457600; affinity chromatography technology, PMID 24457600